pectin degradation locus of Bacteroides cellulosilyticus (PUL0539)

Experimentally studied polysaccharide utilization locus (dbCAN-PUL).
Substrate: pectin
Direction: degradation
Organism: Bacteroides cellulosilyticus
Genome: CP012801.1, 2467595-2494001
Loci: BcellWH2_02076-BcellWH2_02091
Evidence: RNA-Seq
PMID: 23976882
CAZyme families: CE20|GH105,GH105,GH106,GH28,PL11,PL1_2
Paper: Effects of diet on resource utilization by a model human gut microbiota containing Bacteroides cellulosilyticus WH2, a symbiont with an extensive glycobiome. 23976882, PLoS Biol. 2013;11(8):e1001637. doi: 10.1371/journal.pbio.1001637. Epub 2013 Aug 20.

The human gut microbiota is an important metabolic organ, yet little is known about how its individual species interact, establish dominant positions, and respond to changes in environmental factors such as diet. In this study, gnotobiotic mice were colonized with an artificial microbiota comprising 12 sequenced human gut bacterial species and fed oscillating diets of disparate composition. Rapid, reproducible, and reversible changes in the structure of this assemblage were observed. Time-series microbial RNA-Seq analyses revealed staggered functional responses to diet shifts throughout the assemblage that were heavily focused on carbohydrate and amino acid metabolism. High-resolution shotgun metaproteomics confirmed many of these responses at a protein level. One member, Bacteroides cellulosilyticus WH2, proved exceptionally fit regardless of diet. Its genome encoded more carbohydrate active enzymes than any previously sequenced member of the Bacteroidetes. Transcriptional profiling indicated that B. cellulosilyticus WH2 is an adaptive forager that tailors its versatile carbohydrate utilization strategy to available dietary polysaccharides, with a strong emphasis on plant-derived xylans abundant in dietary staples like cereal grains. Two highly expressed, diet-specific polysaccharide utilization loci (PULs) in B. cellulosilyticus WH2 were identified, one with characteristics of xylan utilization systems. Introduction of a B. cellulosilyticus WH2 library comprising >90,000 isogenic transposon mutants into gnotobiotic mice, along with the other artificial community members, confirmed that these loci represent critical diet-specific fitness determinants. Carbohydrates that trigger dramatic increases in expression of these two loci and many of the organism's 111 other predicted PULs were identified by RNA-Seq during in vitro growth on 31 distinct carbohydrate substrates, allowing us to better interpret in vivo RNA-Seq and proteomics data. These results offer insight into how gut microbes adapt to dietary perturbations at both a community level and from the perspective of a well-adapted symbiont with exceptional saccharolytic capabilities, and illustrate the value of artificial communities.

Genes in order:

BcellWH2_02076, 1-1377 (-): CAZyme, PL1_2
BcellWH2_02077, 1383-1523 (+): hypothetical protein
BcellWH2_02078, 1517-3514 (-): SusD family protein
BcellWH2_02079, 3529-6735 (-): transporter, TC 1.B.14.6.1
BcellWH2_02080 (atsA_5), 7068-8465 (-): Arylsulfatase
BcellWH2_02081 (pehX_2), 8527-9948 (-): CAZyme, GH28
BcellWH2_02082 (xylR_2), 10183-11103 (-): transcription factor, HTH_AraC,HTH_AraC,DBD-SUPERFAMILY + 0036286,DBD-SUPERFAMILY + 0035607
BcellWH2_02083 (yesR_3), 11237-12535 (-): CAZyme, GH105
BcellWH2_02084 (rhaD), 12560-13369 (-): Rhamnulose-1-phosphate aldolase
BcellWH2_02085 (rhaT), 13471-14502 (-): transporter, TC 2.A.7.6.1
BcellWH2_02086 (rhaA), 14602-15855 (-): L-rhamnose isomerase
BcellWH2_02087 (rhaB_1), 15922-17379 (-): Rhamnulokinase
BcellWH2_02088 (pehX_3), 17499-19022 (-): CAZyme, GH28
BcellWH2_02089 (yesW_1), 19060-20889 (-): CAZyme, PL11
BcellWH2_02090, 21039-23867 (-): CAZyme, GH106
BcellWH2_02091 (yteR_6), 23876-26407 (-): CAZyme, CE20 + GH105